# Prohibitin complex
Organism: Saccharomyces cerevisiae S288C
Complex Portal accession: CPX-1703
Also called: PHB1-PHB2

Chaperone which functions to protect the cell from imbalances in the production of mitochondrial proteins by stabilizing newly synthesised mitochondrial-encoded proteins. Prohibitin-deficient cells have a reduced replicative lifespan, associated with mitochondrial decline and display morphological changes of aging.

Properties: Assembles into a membrane-associated ring-shaped supercomplex of approximately 1 mDa.

Gene Ontology: mitochondrial prohibitin complex (GO:0035632); protein stabilization (GO:0050821); mitochondrion organization (GO:0007005)

Components:
- PHB1 (Prohibitin-1, UniProt P40961)
- PHB2 (Prohibitin-2, UniProt P50085)

Evidence: physical interaction evidence used in manual assertion (ECO:0000353); intact:EBI-1253815
References: PMID 15489194, PMID 12237468